Xanthine-type vasodilator
KEGG drug group DG01614

[Class]
- Respiratory system agent
- DG01616  Xanthine derivative

[Members]
- D07174  Pentifylline (INN)
- D06334  Xanthinol niacinate (USAN)
- D00501  Pentoxifylline (JAN/USP/INN)  <US>
- D05125  Naxifylline (USAN/INN)
- D08989  Rolofylline (USAN)
- D09684  Tonapofylline (USAN/INN)
